Ovarian tumor domain proteases

Organism: Homo sapiens
Source: Reactome R-HSA-5689896

Part of: Deubiquitination

Humans have 16 Ovarian tumour domain (OTU) family DUBs that can be evolutionally divided into three classes, the OTUs, the Otubains (OTUBs), and the A20-like OTUs (Komander et al. 2009).
OTU family DUBs can be highly selective in the type of ubiquitin crosslinks they cleave. OTUB1 is specific for K48-linked chains, whereas OTUB2 can cleave K11, K63 and K48-linked poly-Ub (Wang et al. 2009, Edelmann et al. 2009, Mevissen et al. 2013). A20 prefers K48-linked chains, Cezanne is specific for K11-linked chains, and TRABID acts on both K29, K33 and K63-linked poly-Ub (Licchesi et al. 2011, Komander & Barford 2008, Bremm et al. 2010, Mevissen et al. 2013). The active site of the OTU domain contains an unusual loop not seen in other thiol-DUBs and can lack an obvious catalytic Asp/Asn (Komander & Barford 2009, Messick et al. 2008, Lin et al. 2008). A20 and OTUB1 have an unusual mode of activity, binding directly to E2 enzymes (Nakada et al. 2010, Wertz et al. 2004).
PMID: 18270205, 23827681, 20622874, 19626045, 20725033, 18164316, 15258597, 17961127, 22157957, 18954305, 19211026

Steps, following the curated links (steps without a link are placed after those that make their inputs):

Step 1: TNFAIP3 (A20) deubiquitinates K63polyUb-RIPK1
TNFAIP3 (A20) removes lysine-63 (K63)-linked ubiquitin chains from Receptor interacting protein (RIPK1), an essential mediator of the proximal TNF receptor 1 (TNFR1) signalling complex. The carboxy-terminal domain of A20 then functions as a ubiquitin ligase, polyubiquitinating RIPK1 with K48-linked ubiquitin chains, thereby targeting RIPK1 for proteasomal degradation (Wertz et al. 2004) which leads to termination of TNF- or LPS-mediated activation of NF-kappa-B.
Reaction: TNFAIP3:K63polyUb-RIPK1 + H2O => K63polyUb + TNFAIP3:RIPK1
Compartment: cytosol
Catalyst: TNFAIP3:K63polyUb-RIPK1, K63-linked deubiquitinase activity (active unit: TNFAIP3)
Where:
  TNFAIP3:K63polyUb-RIPK1 = complex of K63polyUb-RIPK1, TNFAIP3
  K63polyUb-RIPK1: with ubiquitinylated lysine at 377
  TNFAIP3:RIPK1 = complex of RIPK1, TNFAIP3
PMID: 15258597
Leads to: step 2

Step 2: TNFAIP3 (A20) ubiquitinates RIPK1
The carboxy-terminal domain of TNFAIP3 (A20) functions as a ubiquitin ligase, polyubiquitinating RIPK1 with K48-linked ubiquitin chains, thereby targeting it for proteasomal degradation (Wertz et al. 2004).
Reaction: TNFAIP3:RIPK1 + K48-polyubiquitin => TNFAIP3:K48polyUb-RIPK1
Compartment: cytosol
Catalyst: TNFAIP3:RIPK1, ubiquitin protein ligase activity (EC 2.3.2.-)
Where:
  TNFAIP3:K48polyUb-RIPK1 = complex of K48polyUb-RIPK1, TNFAIP3
  K48polyUb-RIPK1: with ubiquitinylated lysine
PMID: 15258597

Step 3: OTUD3 deubiquitinates PTEN
OTUD3 de-polyubiquitylates and stabilizes PTEN, effectively removing Lys 48-linked polyubiquitylation, but not monoubiquitylation nor the non-degradative Lys 63-linked polyubiquitylation of PTEN. In vitro OTUD3 efficiently removed the Lys 6, Lys 11, Lys 27 and Lys 48 types of ubiquitin chain on PTEN (Yuan et al. 2015).
Reaction: K48polyUb-PTEN => PTEN
Compartment: cytosol
Catalyst: OTUD3, cysteine-type deubiquitinase activity (EC 3.4.19.12)
Where:
  K48polyUb-PTEN: with ubiquitinylated lysine
PMID: 26280536

Step 4: CDK1 phosphorylates VCPIP1
Valosin-containing protein p97/p47 complex-interacting protein 1 (VCPIP1, VCIP135) enzymatic activity is required for p97/p47 (VCP/NSFL1C) -mediated Golgi membrane fusion (Wang et al. 2004). In vitro it displays highest activity toward K11- and K48-linked ubiquitin chains (Mevissen et al. 2013, Zhang & Wang 2015).
VCPIP1 is highly phosphorylated in mitosis. This reduces its association with Golgi membranes and its interaction with VCP and is thought to regulate VCP function in the fusion of the postmitotic Golgi membrane (Zhang et al. 2014).
The N-terminal half of VCPIP1 has a single phosphorylation site, S131 (Zhang et al. 2014). A S131A mutant (serine mutated to alanine) exhibited strong DUB activity, while a phosphomimetic S131E (serine mutated to glutamic acid) mutant had no detectable activity suggesting that S131 phosphorylation regulates VCPIP1 DUB activity. Phosphorylation of VCPIP1 by CDK1 at S131 was sufficient to inactivate the enzyme and inhibit p97/p47-mediated Golgi membrane fusion. Dephosphorylation of VCPIP1 with the CDK1 inhibitor roscovitine significantly increased the DUB activity of endogenous VCPIP1 and attenuated p97/p47-mediated Golgi membrane fusion (Zhang & Wang 2015).
Reaction: ATP + VCPIP1 => ADP + p-S131-VCPIP1
Compartment: endoplasmic reticulum lumen
Catalyst: CDK1 [endoplasmic reticulum membrane], protein serine/threonine kinase activity (EC 2.7.11.-)
Where:
  p-S131-VCPIP1: with O-phospho-L-serine at 131
PMID: 23827681, 24163436, 15037600, 25904330

Step 5: OTUD7B,TNFAIP3 deubiquitinate TRAF6
OTUD7D (Cezanne) negatively regulates the non-canonical NFkappaB pathway by removing Lys-48-linked polyubiquitin chains from TRAF6, preventing TRAF6 proteolysis, which causes over-activation of non-canonical NFkappaB and negative regulation of B-cell responses (Evans et al. 2001).
TNFAIP3 has the opposite effect, it can remove K63-linked ubiquitin from TRAF6, which terminates signalling by Toll-like receptors (Boone et al. 2004). TNFAIP3 is essential for the termination of NFkappaB activation in response to multiple stimuli such as IL-1beta, TNF, IL-6, CD40 and lipopolysaccharide (LPS) (Vereecke et al. 2009).
Reaction: OTUD7B,TNFAIP3,ZRANB1:K48polyUb-TRAF6 + H2O => OTUD7B,TNFAIP3,ZRANB1:TRAF6 + K48-polyubiquitin
Compartment: cytosol
Catalyst: OTUD7B,TNFAIP3,ZRANB1:K48polyUb-TRAF6, K48-linked deubiquitinase activity (active unit: OTUD7B)
Where:
  OTUD7B,TNFAIP3,ZRANB1:K48polyUb-TRAF6 = complex of OTUD7B,TNFAIP3,ZRANB1, K48polyUb-TRAF6
  OTUD7B,TNFAIP3,ZRANB1 = any of OTUD7B, TNFAIP3, ZRANB1
  K48polyUb-TRAF6: with ubiquitinylated lysine
  OTUD7B,TNFAIP3,ZRANB1:TRAF6 = complex of OTUD7B,TNFAIP3,ZRANB1, TRAF6
PMID: 11463333, 15334086, 19643665

Step 6: OTUD5 deubiquitinates TRAF3
OTUD5 (Deubiquitinating enzyme A (DUBA)) is a negative regulator of type I interferon (IFN-) production. TRAF3, an E3 ubiquitin ligase that preferentially assembles lysine-63-linked polyubiquitin chains, is one of the targets of OTUD5. Expression of DUBA increases the cleavage of K63-linked ubiquitin chains from TRAF3, resulting in its dissociation from the downstream signaling complex that contains TANK-binding kinase 1 (TBK1) (Kayagaki et al. 2007), which leads to blockade of IRF3 and IRF7 phosphorylation.
Reaction: viral dsRNA:IFIH1, viral dsRNA:K63polyUb-DDX58:MAVS:K63polyUb-TRAF3 [mitochondrial outer membrane] + H2O [cytosol] => K63polyUb [cytosol] + viral dsRNA:IFIH1, viral dsRNA:K63polyUb-DDX58:MAVS:TRAF3 [mitochondrial outer membrane]
Catalyst: OTUD5 [cytosol], K63-linked deubiquitinase activity
Where:
  viral dsRNA:IFIH1, viral dsRNA:K63polyUb-DDX58:MAVS:K63polyUb-TRAF3 = complex of K63polyUb-TRAF3, viral dsRNA:IFIH1, viral dsRNA:K63polyUb-DDX58:MAVS
  K63polyUb-TRAF3: with ubiquitinylated lysine
  viral dsRNA:IFIH1, viral dsRNA:K63polyUb-DDX58:MAVS = complex of MAVS, dsRNA:RIG-I/MDA5
  dsRNA:RIG-I/MDA5 = any of viral dsRNA:IFIH1, 2xviral dsRNA:2xK63polyUb-DDX58:2xRNF135,TRIM25:2xATP
  viral dsRNA:IFIH1 = complex of IFIH1, MDA5 ligand
  MDA5 ligand = any of MV dsRNA intermediate form, FLUAV dsRNA Stranded, RSV dsRNA
  2xviral dsRNA:2xK63polyUb-DDX58:2xRNF135,TRIM25:2xATP = complex of 2 RNF135,TRIM25,TRIM4, 2 DDX58 ligand, 2 ATP, 2 Ub-RIG-I (RIGI)
  RNF135,TRIM25,TRIM4 = any of RNF135, TRIM25, TRIM4
  DDX58 ligand = any of FLUAV dsRNA Stranded, 5'-ppp poly-U/UC RNA variants, RV RNA
  Ub-RIG-I (RIGI): with ubiquitinylated lysine at 154, ubiquitinylated lysine at 164, ubiquitinylated lysine at 172
  viral dsRNA:IFIH1, viral dsRNA:K63polyUb-DDX58:MAVS:TRAF3 = complex of TRAF3, viral dsRNA:IFIH1, viral dsRNA:K63polyUb-DDX58:MAVS
PMID: 17991829
Follows, from another pathway: Recruitment of TRAF3 to MAVS (in TRAF3-dependent IRF activation pathway)

Step 7: OTUB1, (OTUB2) binds RNF128, TRAF3, TRAF6, RHOA
OTUB1 (and OTUB2) can bind TP53 ( Sun et al. 2012) RNF128 (GRAIL) (Soares et al. 2009), TRAF3 and TRAF6 (Li et al. 2010) and RhoA (Edelmann et al. 2010). OTUB1 has DUB activity but mainly acts by suppressing ubiquitin-conjugating E2 enzymes, independently of its catalytic activity (Sun & Dai 2014).
Reaction: RNF128,TRAF3,TRAF6,RHOA,TP53 + OTUB1,(OTUB2) => OTUB1,(OTUB2):RNF128,TRAF3,TRAF6,RHOA,TP53
Compartment: cytosol
Where:
  RNF128,TRAF3,TRAF6,RHOA,TP53 = any of RNF128, TRAF3, TRAF6, RhoA, TP53
  OTUB1,(OTUB2) = any of OTUB1, OTUB2
  OTUB1,(OTUB2):RNF128,TRAF3,TRAF6,RHOA,TP53 = complex of RNF128,TRAF3,TRAF6,RHOA,TP53, OTUB1,(OTUB2)
PMID: 14661020, 20553488, 22124327, 19996094, 24920999

Step 8: YOD1 binds VCP
YOD1 (OTU1) is a highly conserved deubiquitinating enzyme of the ovarian tumor (otubain) family. It forms a complex with Valosin containing protein (VCP, p97) that may participate in endoplasmic reticulum-associated degradation (ERAD) for misfolded lumenal proteins (Ernst et al. 2009, Kim et al. 2014). It may act by triming the ubiquitin chain on the associated substrate to facilitate their threading through the VCP/p97 pore. Ubiquitin moieties on substrates may present a steric impediment to the threading process when the substrate is transferred to the VCP pore and threaded through VCP's axial channel.
Reaction: VCP + YOD1 => YOD1:VCP
Compartment: cytosol
Where:
  YOD1:VCP = complex of VCP, YOD1
PMID: 24610782, 19818707

Step 9: TNFAIP3 in OTUD7B:TNFAIP3:ZRANB1 deubiquitinates K63polyUb-TRAF6
TNFAIP3 can remove K63-linked ubiquitin from TRAF6, which terminates signalling by Toll-like receptors (Boone et al. 2004). TNFAIP3 is essential for the termination of NFkappaB activation in response to multiple stimuli such as IL-1beta, TNF, IL-6, CD40 and lipopolysaccharide (LPS). Removal of K63-linked ubiquitin is not necessarily followed by K48-ubiquitination that would lead to degradation (Vereecke et al. 2009).
Reaction: OTUD7B,TNFAIP3,ZRANB1:K63polyUb-TRAF6 + H2O => OTUD7B,TNFAIP3,ZRANB1:TRAF6 + K63polyUb
Compartment: cytosol
Catalyst: OTUD7B,TNFAIP3,ZRANB1:K63polyUb-TRAF6, K63-linked deubiquitinase activity (active unit: TNFAIP3)
Where:
  OTUD7B,TNFAIP3,ZRANB1:K63polyUb-TRAF6 = complex of OTUD7B,TNFAIP3,ZRANB1, K63polyUb-TRAF6
  K63polyUb-TRAF6: with ubiquitinylated lysine at 124
PMID: 15334086, 19643665

Step 10: OTUB1,(OTUB2) binds TP53, UBE2D1, ESR1
OTUB1 (and OTUB2) can bind the nuclear proteins MDM2 cognate E2 UBE2D1 (Sun et al. 2012), and ESR1 (Stanisic et al. 2009). OTUB1 has DUB activity but mainly acts by suppressing ubiquitin-conjugating E2 enzymes, independently of its catalytic activity (Sun & Dai 2014).
Reaction: OTUB1,(OTUB2) + UBE2D1,ESR1 => OTUB1,(OTUB2):UBE2D1,ESR1
Compartment: nucleoplasm
Where:
  UBE2D1,ESR1 = any of UBE2D1, ESR1
  OTUB1,(OTUB2):UBE2D1,ESR1 = complex of OTUB1,(OTUB2), UBE2D1,ESR1
PMID: 24920999, 19383985

Step 11: OTUD7A hydrolyses K11diUb
OTU domain-containing protein 7A (CEZANNE2, OTUD7A ) has deubiquitinating activity that is specific for Lys11 ubiquitin linkages (Mevissen et al 2013).
Reaction: K11-Ub => 2 ubiquitin
Compartment: cytosol
Catalyst: OTUD7A, cysteine-type deubiquitinase activity (EC 3.4.19.12)
Where:
  K11-Ub = any of Ub-11-RPS27A(1-76), Ub-11-UBA52(1-76), Ub-11-UBB(1-76), Ub-87-UBB(77-152), Ub-163-UBB(153-228), Ub-11-UBC(1-76), Ub-87-UBC(77-152), Ub-163-UBC(153-228), Ub-239-UBC(229-304), Ub-315-UBC(305-380), Ub-391-UBC(381-456), Ub-467-UBC(457-532), Ub-543-UBC(533-608), Ub-619-UBC(609-684)
  Ub-11-RPS27A(1-76): with ubiquitinylated lysine at 11
  Ub-11-UBA52(1-76): with ubiquitinylated lysine at 11
  Ub-11-UBB(1-76): with ubiquitinylated lysine at 11
  Ub-87-UBB(77-152): with ubiquitinylated lysine at 87
  Ub-163-UBB(153-228): with ubiquitinylated lysine at 163
  Ub-11-UBC(1-76): with ubiquitinylated lysine at 11
  Ub-87-UBC(77-152): with ubiquitinylated lysine at 87
  Ub-163-UBC(153-228): with ubiquitinylated lysine at 163
  Ub-239-UBC(229-304): with ubiquitinylated lysine at 239
  Ub-315-UBC(305-380): with ubiquitinylated lysine at 315
  Ub-391-UBC(381-456): with ubiquitinylated lysine at 391
  Ub-467-UBC(457-532): with ubiquitinylated lysine at 467
  Ub-543-UBC(533-608): with ubiquitinylated lysine at 543
  Ub-619-UBC(609-684): with ubiquitinylated lysine at 619
  ubiquitin = any of RPS27A(1-76), UBA52(1-76), UBB(1-76), UBB(77-152), UBB(153-228), UBC(1-76), UBC(77-152), UBC(153-228), UBC(229-304), UBC(305-380), UBC(381-456), UBC(457-532), UBC(533-608), UBC(609-684)
PMID: 23827681

Step 12: TNFAIP3 (A20) deubiquitinates RIP2
The deubiquitinase A20 is a negative feedback regulator of inflammatory responses, induced by NFkappaB activation (Krikos et al. 1992) and NOD stimulation (Masumoto et al. 2006). A20 can deubiquitinate RIP2 and restricts NOD2 induced signals (Hitosumatsu et al. 2008).
Reaction: PAMP:NOD oligomer:K63-polyUb-RIP2:NEMO => PAMP:NOD oligomer:RIP2:NEMO + 6 K63polyUb
Compartment: cytosol
Catalyst: TNFAIP3, K63-linked deubiquitinase activity
Where:
  PAMP:NOD oligomer:K63-polyUb-RIP2:NEMO = complex of PAMP:NOD oligomer:K63-Ub-RIP2, IKBKG
  PAMP:NOD oligomer:K63-Ub-RIP2 = complex of PAMP:NOD oligomer, 6 Ub-209-RIPK2
  PAMP:NOD oligomer = any of NOD1:iE-DAP oligomer, MDP:NOD2 oligomer
  NOD1:iE-DAP oligomer = complex of 6 NOD1:iE-DAP
  NOD1:iE-DAP = complex of NOD1, iE-DAP
  iE-DAP = gamma-D-glutamyl-meso-diaminopimelic acid
  MDP:NOD2 oligomer = complex of 6 MDP:NOD2
  MDP:NOD2 = complex of MDP, NOD2
  MDP = muramyl dipeptide
  Ub-209-RIPK2: with ubiquitinylated lysine at 209
  PAMP:NOD oligomer:RIP2:NEMO = complex of PAMP:NOD oligomer:RIP2, IKBKG
  PAMP:NOD oligomer:RIP2 = complex of 6 RIPK2, PAMP:NOD oligomer
PMID: 16418393, 18342009, 18079694, 1381359
Follows, from another pathway: RIP2 is K63 polyubiquitinated (in NOD1/2 Signaling Pathway)

Step 13: ZRANB1 binds APC
ZRANB1 (Trabid) binds and cleaves K63-linked ubiquitin chains. It is required for efficient TCF-mediated transcription in cells with high Wnt pathway activity, including colorectal cancer cell lines. ZRANB1 can deubiquitinate the APC tumor suppressor protein, a negative regulator of Wnt-mediated transcription (Tran et al. 2008).
Reaction: ZRANB1 + K63polyUb-APC => ZRANB1:K63polyUb-APC
Compartment: cytosol
Where:
  K63polyUb-APC: with ubiquitinylated lysine
  ZRANB1:K63polyUb-APC = complex of ZRANB1, K63polyUb-APC
PMID: 18281465

Step 14: TNIPs bind TNFAIP3 (A20)
TNFAIP3-interacting protein (TNIPs), also known as A20-binding inhibitors of NF-kappa-B activation (ABINs), bind TNFAIP3, the ubiquitin-editing nuclear factor-kappaB (NF-kappaB) inhibitor protein A20 (Heyninck et al. 1999). Overexpression of TNIPs inhibits NF-kappaB activation by tumor necrosis factor (TNF). TNIPs have a ubiquitin-binding domain that is essential for their NF-kappaB inhibitory and anti-apoptotic activities. They may function as adaptors between ubiquitinated proteins and other regulatory proteins, or disrupt signaling complexes by competing with other ubiquitin-binding proteins (Verstrepen et al. 2009).
Reaction: TNIPs + TNFAIP3 => TNFAIP3:TNIPs
Compartment: cytosol
Where:
  TNIPs = any of TNIP1, TNIP2, TNIP3
  TNFAIP3:TNIPs = complex of TNIPs, TNFAIP3
PMID: 10385526, 19464428

Participating genes (39): APC, CDK1, ESR1, IFIH1, IKBKG, MAVS, NOD1, NOD2, OTUB1, OTUB2, OTUD3, OTUD5, OTUD7A, OTUD7B, PTEN, RHOA, RIGI, RIPK1, RIPK2, RNF128, RNF135, RPS27A, TNFAIP3, TNIP1, TNIP2, TNIP3, TP53, TRAF3, TRAF6, TRIM25, TRIM4, UBA52, UBB, UBC, UBE2D1, VCP, VCPIP1, YOD1, ZRANB1